Organism: Herminiimonas arsenicoxydans

Sub-pathway: N-acetyl-alpha-D-glucosamine 1-phosphate from alpha-D-glucosamine 6-phosphate (route II)
Step 2 of 2: Bifunctional protein GlmU, gene glmU (HEAR3196), UniProt A4G9W6, EC 2.7.7.23, 2.3.1.157
  alpha-D-glucosamine 1-phosphate + acetyl-CoA = N-acetyl-alpha-D-glucosamine 1-phosphate + CoA + H(+) [RHEA:13725]
  N-acetyl-alpha-D-glucosamine 1-phosphate + UTP + H(+) = UDP-N-acetyl-alpha-D-glucosamine + diphosphate [RHEA:13509]
  Cofactors: Mg(2+)
  Location: Cytoplasm
  Evidence for the pathway: by sequence model

Sub-pathway: UDP-N-acetyl-alpha-D-glucosamine from N-acetyl-alpha-D-glucosamine 1-phosphate
Step 1 of 1: Bifunctional protein GlmU, gene glmU (HEAR3196), UniProt A4G9W6, EC 2.7.7.23, 2.3.1.157
  alpha-D-glucosamine 1-phosphate + acetyl-CoA = N-acetyl-alpha-D-glucosamine 1-phosphate + CoA + H(+) [RHEA:13725]
  N-acetyl-alpha-D-glucosamine 1-phosphate + UTP + H(+) = UDP-N-acetyl-alpha-D-glucosamine + diphosphate [RHEA:13509]
  Cofactors: Mg(2+)
  Location: Cytoplasm
  Function: Catalyzes the last two sequential reactions in the de novo biosynthetic pathway for UDP-N-acetylglucosamine (UDP-GlcNAc). The C-terminal domain catalyzes the transfer of acetyl group from acetyl coenzyme A to glucosamine-1-phosphate (GlcN-1-P) to produce N-acetylglucosamine-1-phosphate (GlcNAc-1-P), which is converted into UDP-GlcNAc by the transfer of uridine 5-monophosphate (from uridine 5-triphosphate), a reaction catalyzed by the N-terminal domain.
  Evidence for the pathway: by sequence model

Pathway: UDP-N-acetyl-alpha-D-glucosamine biosynthesis (nucleotide-sugar biosynthesis) in Herminiimonas arsenicoxydans.
